SQSTM1 is involved in aggrephagy by mediating recruitment of ubiquitinated proteins to autophagosomes (Human).
GO-CAM causal activity model. Organism: Homo sapiens.
Gene products: MAP1LC3A, SQSTM1

Steps, upstream to downstream:
1. ubiquitin protein ligase activity, enabled by ubiquitin ligase complex [direct assay: PMID 18083707]
   part of: positive regulation of aggrephagy [PMID 18083707]
   provides input for step 2 (SQSTM1 ubiquitin-modified protein reader activity) [direct assay: PMID 18083707]

2. ubiquitin-modified protein reader activity, enabled by SQSTM1 [direct assay: PMID 22017874, PMID 31857589]
   occurs in: cytosol [PMID 8650207]
   part of: aggrephagy [PMID 22017874, PMID 31857589]
   directly positively regulates (+) step 3 (SQSTM1 molecular condensate scaffold activity) [direct assay: PMID 22017874, PMID 31857589]

3. molecular condensate scaffold activity, enabled by SQSTM1 [direct assay: PMID 29343546, PMID 29507397]
   occurs in: cytosol [PMID 29343546, PMID 29507397]
   part of: membraneless organelle assembly (part of aggrephagy) [PMID 29343546, PMID 29507397]
   directly positively regulates (+) step 4 (SQSTM1 protein-macromolecule adaptor activity) [direct assay: PMID 29343546, PMID 29507397]

4. protein-macromolecule adaptor activity, enabled by SQSTM1 [direct assay: PMID 37802024]
   input: MAP1LC3A [PMID 17580304]
   occurs in: autophagosome [PMID 37802024]
   part of: protein targeting to vacuole involved in autophagy (part of aggrephagy) [PMID 37802024]